trdox (cpd11420) in ModelSEED biochemistry

formula C10H13N4O4R4S2, charge 1, mass 191.0; SMILES *[NH2+][C@H]1CSSC[C@@H](C(*)=O)NC(=O)[C@H](*)NC(=O)[C@H](*)NC1=O

Synonyms: Oxidized thioredoxin; Oxidizedthioredoxin; Thioredoxin disulfide; Thioredoxin sulfide; [thioredoxin]-disulfide

KEGG C00343; BiGG trdox

Formed in:
- ADP + trdrd <=> H2O + dADP + trdox (rxn05231, EC 1.17.4.1)
- ATP + trdrd <=> H2O + dATP + trdox (rxn05232, EC 1.17.4.2)
- GDP + trdrd <=> H2O + dGDP + trdox (rxn05233, EC 1.17.4.1)
- GTP + trdrd <=> H2O + dGTP + trdox (rxn05234, EC 1.17.4.2)
- CTP + trdrd <=> H2O + dCTP + trdox (rxn05235, EC 1.17.4.2)
- UTP + trdrd <=> H2O + dUTP + trdox (rxn05236, EC 1.17.4.2)
- 3-phosphoadenylylsulfate + trdrd <=> Adenosine 3-5-bisphosphate + H+ + Sulfite + trdox (rxn05239, EC 1.8.4.8)
- APS + trdrd <=> AMP + H+ + Sulfite + trdox (rxn05256, EC 1.8.4.10)
- H2S2O3 + O-Acetyl-L-serine + trdrd <=> Acetate + H+ + Sulfite + L-Cysteine + trdox (rxn05733, EC 2.5.1.47, 2.5.1.49)
- H2S2O3 + O-Acetyl-L-homoserine + trdrd <=> Acetate + H+ + Sulfite + Homocysteine + trdox (rxn06078)
- trdrd + fused thiol:disulfide interchange protein (oxidized) <=> 2 H+ + trdox + fused thiol:disulfide interchange protein (reduced) (rxn08369)
- trdrd + L-Methionine Sulfoxide <=> H2O + L-Methionine + trdox (rxn08918, EC 1.8.4.5)
- trdrd + L-methionine-R-sulfoxide <=> H2O + L-Methionine + trdox (rxn08919)
- H2O2 + trdrd <=> 2 H2O + trdox (rxn09296, EC 1.11.1.-)
- trdrd + L-methionine R-oxide <=> H2O + L-Methionine + trdox (rxn09940)
- H+ + Nitrate + trdrd <=> H2O + Nitrite + trdox (rxn10966)
- H2O + 3-phosphoadenylylsulfate + trdrd <=> Sulfite + trdox + adenosine-3,5-biphosphate (rxn11037)
- H2O + APS + trdrd <=> AMP + Sulfite + trdox (rxn11051)
- 3-phosphoadenylylsulfate + thioredoxin-dithiol <=> Adenosine 3-5-bisphosphate + Sulfite + trdox (rxn13027)
- ADP + thioredoxin-dithiol <=> dADP + trdox (rxn13078)
- GDP + thioredoxin-dithiol <=> H2O + dGDP + trdox (rxn13079)
- CDP + thioredoxin-dithiol <=> H2O + dCDP + trdox (rxn13080)
- UDP + thioredoxin-dithiol <=> H2O + dUDP + trdox (rxn13081)
- ATP + thioredoxin-dithiol <=> H2O + dATP + trdox (rxn13135)
- GTP + thioredoxin-dithiol <=> H2O + dGTP + trdox (rxn13136)
- CTP + thioredoxin-dithiol <=> H2O + dCTP + trdox (rxn13137)
- UTP + thioredoxin-dithiol <=> H2O + dUTP + trdox (rxn13138)
- trdox [inside] <=> trdox [outside] (rxn13406)
- Prostaglandin H2 + trdrd <=> PGF2a + trdox (rxn16348, EC 1.11.1.20)
- trdrd <=> 2 H+ + trdox + 2 e- (rxn32467)
- Mercaptopyruvate + thioredoxin-dithiol <=> Pyruvate + H+ + H2S + trdox (rxn49427)
- Prostaglandin H2 + thioredoxin-dithiol <=> PGF2a + trdox (rxn49816)
- H+ + Arsenate + thioredoxin-dithiol <=> H2O + Arsenite + trdox (rxn51808)
- thioredoxin-dithiol + S-sulfanyl-L-cysteinyl-[protein] <=> H+ + H2S + trdox + L-cysteinyl-[protein] (rxn54071)
- Lipid hydroperoxide + thioredoxin-dithiol <=> H2O + Alcohol + trdox (rxn55293)
- H2O2 + thioredoxin-dithiol <=> 2 H2O + trdox (rxn55480)
- thioredoxin-dithiol + t-butyl hydroperoxide <=> H2O + trdox + 2-methyl-2-propanol (rxn55543)
- thioredoxin-dithiol + cumene hydroperoxide <=> H2O + trdox + 1-hydroxycumene (rxn55544)
- 3 S-Adenosyl-L-methionine + 3 thioredoxin-dithiol + arsenic triglutathione <=> 3 S-Adenosyl-homocysteine + 3 GSH + 3 H+ + 3 trdox + trimethylarsine (rxn56713)
- 2 H2O + S-Adenosyl-L-methionine + thioredoxin-dithiol + arsenic triglutathione <=> S-Adenosyl-homocysteine + 3 GSH + H+ + Methylarsonite + trdox (rxn56719)
Consumed in:
- NADPH + H+ + trdox <=> NADP + trdrd (rxn05289, EC 1.6.4.5, 1.8.1.9)
- H2O + dUDP + trdox <=> UDP + trdrd (rxn06075, EC 1.17.4.1)
- H2O + dCDP + trdox <=> CDP + trdrd (rxn06076, EC 1.17.4.1)
- H2O + L-Methionine + trdox <=> L-Methionine S-oxide + trdrd (rxn06077, EC 1.8.4.13, 1.8.4.14)
- H2O + trdox + Peptide-L-methionine <=> trdrd + Peptide-L-methionine (S)-S-oxide (rxn06595, EC 1.8.4.11)
- H2O + 2'-Deoxyribonucleoside diphosphate + trdox <=> trdrd + Ribonucleoside diphosphate (rxn06641, EC 1.17.4.1)
- H2O + 2'-Deoxyribonucleoside triphosphate + trdox <=> Ribonucleoside triphosphate + trdrd (rxn06648, EC 1.17.4.2)
- NH3 + Acetylphosphate + trdox <=> Phosphate + Glycine + trdrd (rxn07207, EC 1.21.4.2)
- Methanamine + Acetylphosphate + trdox <=> Phosphate + Sarcosine + trdrd (rxn07208, EC 1.21.4.3)
- Acetylphosphate + (CH3)3N + trdox <=> Phosphate + BET + trdrd (rxn07209, EC 1.21.4.4)
- H2O + L-Methionine + trdox <=> trdrd + L-Methionine (S)-S-oxide (rxn07437, EC 1.8.4.11, 1.8.4.13)
- H2O + trdox + Peptide-L-methionine <=> trdrd + Peptide-L-methionine (R)-S-oxide (rxn07438, EC 1.8.4.12)
- H2O + L-Methionine + trdox <=> trdrd + L-Methionine (R)-S-oxide (rxn07439, EC 1.8.4.14)
- H2O + NH3 + Acetylphosphate + trdox <=> Phosphate + Glycine + H+ + trdrd (rxn11676, EC 1.21.4.2)
- H2O + Methanamine + Acetylphosphate + trdox <=> Phosphate + H+ + Sarcosine + trdrd (rxn11677, EC 1.21.4.3)
- H2O + Acetylphosphate + (CH3)3N + trdox <=> Phosphate + H+ + BET + trdrd (rxn11678, EC 1.21.4.4)
- NADPH + trdox <=> NADP + thioredoxin-dithiol (rxn13098)
- 2 H+ + trdox + 2 Reducedferredoxin <=> trdrd + 2 Oxidizedferredoxin (rxn16344, EC 1.8.7.2)
- H2O + Acetylphosphate + (CH3)3N + trdox <=> Phosphate + H+ + BET + thioredoxin-dithiol (rxn48714)
- H2O + NH3 + Acetylphosphate + trdox <=> Phosphate + Glycine + H+ + thioredoxin-dithiol (rxn48741)
- H2O + Deoxynucleoside triphosphate + trdox <=> NTP + thioredoxin-dithiol (rxn48775)
- H2O + Methanamine + Acetylphosphate + trdox <=> Phosphate + H+ + Sarcosine + thioredoxin-dithiol (rxn48788)
- H2O + trdox + L-methionyl-[protein] <=> thioredoxin-dithiol + L-methionyl-(S)-S-oxide-[protein] (rxn48890)
- H2O + L-Methionine + trdox <=> L-Methionine (S)-S-oxide + thioredoxin-dithiol (rxn49321)
- trdox + Protein dithiol <=> Protein disulfide + thioredoxin-dithiol (rxn49367)
- H2O + L-Methionine + trdox <=> L-Methionine (R)-S-oxide + thioredoxin-dithiol (rxn49400)
- AMP + 2 H+ + Sulfite + trdox <=> APS + thioredoxin-dithiol (rxn49444)
- H2O + 2'-Deoxyribonucleoside diphosphate + trdox <=> NDP + thioredoxin-dithiol (rxn49534)
- H2O + trdox + L-methionyl-[protein] <=> thioredoxin-dithiol + L-methionyl-(R)-S-oxide-[protein] (rxn49600)
- trdox + prostamide F2alpha <=> thioredoxin-dithiol + prostamide H2 (rxn49767)
- H2O + dADP + trdox <=> ADP + thioredoxin-dithiol (rxn49810)
- 2 H+ + trdox + 2 reduced [2Fe-2S]-[ferredoxin] <=> thioredoxin-dithiol + 2 oxidized [2Fe-2S]-[ferredoxin] (rxn51533)
- trdox + [DsbD protein]-dithiol <=> thioredoxin-dithiol + [DsbD protein]-disulfide (rxn55089)